PSMD10: pathway-derived functional interactions
Reactome functional interaction network. Organism: Homo sapiens.

- PSMD10 is functionally linked, without direction, to [same complex, shared input] ADRM1, PAAF1, PSMC1, PSMC2, PSMC3, PSMC4, PSMC5, PSMC6, PSMD1, PSMD11, PSMD12, PSMD13, PSMD14, PSMD2, PSMD3, PSMD4, PSMD5, PSMD6, PSMD7, PSMD8, SEM1.
- PSMD10 is functionally linked, without direction, to [shared input] PSMA1, PSMA2, PSMA3, PSMA4, PSMA5, PSMA6, PSMA7, PSMA8, PSMB1, PSMB2, PSMB3, PSMB4, PSMB5, PSMB6, PSMB7, PSMD9, PSME4.